MNXR179843: R_R06259_c

Reaction: alpha-Man-(1->2)-alpha-Man-(1->2)-alpha-Man-(1->3)-[alpha-Man-(1->2)-alpha-Man-(1->3)-alpha-Man-(1->6)]-beta-Man-(1->4)-beta-GlcNAc-(1->4)-alpha-GlcNAc(PP-Dol) (MNXM1073) + dolichyl phosphate (MNXM1107957) = glycan G10595 (MNXM1111) + dolichyl beta-D-mannosyl phosphate (MNXM733595)
Mass and charge balanced.
Compounds:
- alpha-Man-(1->2)-alpha-Man-(1->2)-alpha-Man-(1->3)-[alpha-Man-(1->2)-alpha-Man-(1->3)-alpha-Man-(1->6)]-beta-Man-(1->4)-beta-GlcNAc-(1->4)-alpha-GlcNAc(PP-Dol) (MNXM1073; chebi:59088), C83H142N2O52P2, charge 0, SMILES CC(=O)N[C@H]1[C@H](O[C@H]2[C@H](O)[C@@H](NC(C)=O)[C@@H](OP(=O)(O)OP(=O)(O)OCCC(C)CC/C=C(\C)CC/C=C(\C)CC/C=C(\C)CCC=C(C)C)O[C@@H]2CO)O[C@H](CO)[C@@H](O[C@@H]2O[C@H](CO[C@H]3O[C@H](CO)[C@@H](O)[C@H](O[C@H]4O[C@H](CO)[C@@H](O)[C@H](O)[C@@H]4O[C@H]4O[C@H](CO)[C@@H](O)[C@H](O)[C@@H]4O)[C@@H]3O)[C@@H](O)[C@H](O[C@H]3O[C@H](CO)[C@@H](O)[C@H](O)[C@@H]3O[C@H]3O[C@H](CO)[C@@H](O)[C@H](O)[C@@H]3O[C@H]3O[C@H](CO)[C@@H](O)[C@H](O)[C@@H]3O)[C@@H]2O)[C@@H]1O
- dolichyl phosphate (MNXM1107957; chebi:16214), C25H45O4P, charge 0, SMILES CC(C)=CCC/C(C)=C/CC/C(C)=C/CC/C(C)=C\CCC(C)CCOP(=O)(O)O
- glycan G10595 (MNXM1111; chebi:53023), C77H132N2O47P2, charge 0, SMILES CC(=O)N[C@H]1[C@H](O[C@H]2[C@H](O)[C@@H](NC(C)=O)[C@@H](OP(=O)(O)OP(=O)(O)OCCC(C)CC/C=C(\C)CC/C=C(\C)CC/C=C(\C)CCC=C(C)C)O[C@@H]2CO)O[C@H](CO)[C@@H](O[C@@H]2O[C@H](CO[C@H]3O[C@H](CO)[C@@H](O)[C@H](O[C@H]4O[C@H](CO)[C@@H](O)[C@H](O)[C@@H]4O)[C@@H]3O)[C@@H](O)[C@H](O[C@H]3O[C@H](CO)[C@@H](O)[C@H](O)[C@@H]3O[C@H]3O[C@H](CO)[C@@H](O)[C@H](O)[C@@H]3O[C@H]3O[C@H](CO)[C@@H](O)[C@H](O)[C@@H]3O)[C@@H]2O)[C@@H]1O
- dolichyl beta-D-mannosyl phosphate (MNXM733595; chebi:17624), C31H55O9P, charge 0, SMILES CC(C)=CCC/C(C)=C/CC/C(C)=C/CC/C(C)=C\CCC(C)CCOP(=O)(O)O[C@@H]1O[C@H](CO)[C@@H](O)[C@H](O)[C@@H]1O

The same reaction in each source database:
- ModelSEED rxn31500 (R_R06259_c): Dolichyl phosphate D-mannose + (GlcNAc)2(Man)6(PP-Dol)1 = Dolichyl phosphate + (GlcNAc)2(Man)7(PP-Dol)1
